Organism: Escherichia coli K-12 MG1655
EC: 2.7.1.196
Location: Cytoplasm
General function: Involved in protein-N(PI)-phosphohistidine-sugar phosphotransferase activity
Specific function: The phosphoenolpyruvate-dependent sugar phosphotransferase system (sugar PTS), a major carbohydrate active -transport system, catalyzes the phosphorylation of incoming sugar substrates concomitantly with their translocation across the cell membrane. This system is involved in N,N'-diacetylchitobiose transport

Reactions:
Protein EIIB N(pi)-phospho-L-histidine/cysteine + Sucrose => protein EIIB + sugar phosphate (PMID 22102590)
Protein N(pi)-phospho-L-histidine + Sugar <=> Protein histidine + Sugar phosphate (R03076)

Metabolites:
Sucrose

Gene Ontology:
Function: binding; carbohydrate binding; carbohydrate transmembrane transporter activity; protein-N(PI)-phosphohistidine-sugar phosphotransferase activity; substrate-specific transmembrane transporter activity; sugar binding; transmembrane transporter activity; transporter activity
Process: carbohydrate transport; establishment of localization; phosphoenolpyruvate-dependent sugar phosphotransferase system; transport

References:
PMID 8003964, PMID 9041631, PMID 9097039, PMID 9278503, PMID 16738553, PMID 10913119, PMID 9405618, PMID 10913117, PMID 10913122, PMID 2179047, PMID 2092358, PMID 9032081

Protein: N,N'-diacetylchitobiose-specific phosphotransferase enzyme IIB component (chbB, b1738, UniProt P69795); also called PTS system N,N'-diacetylchitobiose-specific EIIB component